Pou2af1: innate immunity interactions
Curated in InnateDB. Organism: Mus musculus.

- Complex of 291 interactors (physical association; G3bp1 rna, Mug1 rna, Sepsecs rna, Kif24 rna, Rtn3 rna, Tmem210 rna, Bpifb5 rna, Bcas1 rna, Mamld1 rna, 4933411K16Rik rna, Mfge8 rna, Tead3 rna, Cope rna, P4htm rna, Dnttip1 rna, Rab11fip2 rna, Dnajc10 rna, Src rna, Fbxo28 rna, Fstl4 rna, Mrpl15 rna, Zc3h10 rna, Mob3b rna, Mt4 rna, Bdkrb1 rna, Hmox1 rna, 6030452D12Rik rna, Ubr3 rna, Ikbke rna, Ctnna1 rna, Dcaf7 rna, Kndc1 rna, Camk1g rna, Dcaf5 rna, Hira rna, Ranbp2 rna, Kpnb1 rna, Mink1 rna, BC025446 rna, 1700019G17Rik rna, Ddx17 rna, Taar9 rna, Pgf rna, Mapk8ip2 rna, Rps2 rna, Slc25a4 rna, Chid1 rna, Slc25a1 rna, Pycrl rna, Tmprss3 rna, Gm6460 rna, Draxin rna, Tnxb rna, Fus rna, Rangap1 rna, Stk17b rna, Gtpbp6 rna, Fgfr4 rna, Miox rna, 2310061C15Rik rna, Tnrc6c rna, Nlrc5 rna, Epn1 rna, Dlst rna, Neu1 rna, Asb13 rna, Rere rna, Luc7l2 rna, Srsf1 rna, Ccnc rna, Ebf4 rna, Chd4 rna, Mknk2 rna, Hadh rna, Scarf2 rna, 2310036O22Rik rna, Acsf2 rna, Cxcr4 rna, Ddi2 rna, Mtch2 rna, Zfp692 rna, Ifngr2 rna, March6 rna, Rundc3a rna, Snhg3 rna, Kpna2 rna, Sox15 rna, BC005537 rna, Hdac10 rna, Pcsk7 rna, Npm3 rna, Pfkl rna, Gabarap rna, Serpina10 rna, Ddx51 rna, Sdk2 rna, Csnk1g2 rna, Pi4ka rna, Rnf115 rna, Sumo3 rna, Gnpat rna, Masp2 rna, Tbrg4 rna, Vamp2 rna, Sdf2l1 rna, Alg9 rna, Cth rna, Parvg rna, Tssk5 rna, Sh3rf1 rna, Zranb2 rna, Sec24c rna, Recql5 rna, Psmd6 rna, Parl rna, Rsl24d1 rna, Rnf5 rna, Mdn1 rna, Rab4b rna, Rexo1 rna, Thumpd3 rna, Atp13a2 rna, Pou2af1 rna, Timm23 rna, Chd3 rna, Tmbim6 rna, Ifrd2 rna, Srsf5 rna, Gnas rna, Smg5 rna, Hnrnpab rna, Mal rna, Pex19 rna, Srpr rna, Rnf4 rna, Olfr1163 rna, Traf2 rna, Bap1 rna, Aspa rna, Shisa5 rna, Acaca rna, Ddx50 rna, Olfr684 rna, Rbx1 rna, Coq6 rna, Dtnb rna, Eif4g1 rna, Morc2a rna, Opn5 rna, Anapc2 rna, Lrrc33 rna, Rabggtb rna, Pdia6 rna, Tcf3 rna, Glt8d1 rna, Wdr61 rna, Inhbb rna, Adnp2 rna, Ilf3 rna, Ubp1 rna, Ranbp3 rna, R3hdm1 rna, Mcm7 rna, Xrn2 rna, Hiat1 rna, Mcm4 rna, Pa2g4 rna, P2rx4 rna, Dand5 rna, Slc29a1 rna, Elovl1 rna, Ccna2 rna, Rbm38 rna, Dtymk rna, Appbp2 rna, ORF61 rna, Mef2d rna, Mkrn1 rna, Tkt rna, Ddx49 rna, Dgkz rna, Amy1 rna, Nat10 rna, Ankzf1 rna, Cabin1 rna, Ptp4a2 rna, Lactb2 rna, Pml rna, Imp3 rna, Polr2d rna, Bst2 rna, Emd rna, 2010204K13Rik rna, D4Wsu53e rna, Lrrc71 rna, Rcl1 rna, Arhgap23 rna, Ahcy rna, Bhlhe40 rna, Cyb5r1 rna, Bag3 rna, Ivns1abp rna, Lphn1 rna, Ak2 rna, Spcs3 rna, Tug1 rna, Nedd8 rna, B4galt1 rna, Pitpnm2 rna, 2410001C21Rik rna, Actc1 rna, Rasal1 rna, Rnf123 rna, TDPOZ1 rna, 1300001I01Rik rna, Xrcc6bp1 rna, Rer1 rna, Cyb5b rna, Pcnp rna, Stmn1 rna, Nup62 rna, Gna11 rna, Ncapd2 rna, Dpp7 rna, Vipas39 rna, Arfgap1 rna, Cd72 rna, Mll2 rna, Klhdc2 rna, Mll3 rna, Rmnd1 rna, 2810008D09Rik rna, Wdr77 rna, Slc35c2 rna, Tlk2 rna, Pdcd6 rna, Irf3 rna, Rgl2 rna, Rrnad1 rna, Clk1 rna, BC005624 rna, Zcchc17 rna, Fermt3 rna, Dync1li1 rna, Ing4 rna, Ace rna, Mettl22 rna, Tef rna, Dnaja3 rna, Pafah1b3 rna, Pdcd11 rna, Atp2a1 rna, Sall1 rna, Ctsa rna, Atg4d rna, Rbm6 rna, Slc25a12 rna, Psmb7 rna, Dctn2 rna, Ino80 rna, Chtop rna, Fbxl3 rna, Bmi1 rna, Csnk1d rna, Arl1 rna, Clcn4-2 rna, Tuba3a rna, Oxct1 rna, Trim25 rna, Tbc1d23 rna, Pnp rna, Mbtd1 rna, Trim11 rna, Akt3 rna, Kif1c rna, Prpsap1 rna, Smap2 rna, Larp1 rna, Olfr456 rna, Supt4h1 rna, Spata2 rna, Uhrf1bp1l rna, Sae1 rna). rna immunoprecipitation, B cell, spleen, PMID 23553835
- Lgals3 interacts with Pou2af1 (physical association). two hybrid, epithelial cell, embryonic kidney cell line, PMID 16565088